Curated chemical-gene interactions, Comparative Toxicogenomics Database
Organism: Mus musculus

Interactions in context:
- POR protein affects the metabolism of the compound (PMID 31403789)

Compound: 2,2',3,4',6-pentachlorobiphenyl (MeSH C000627370)
